MNXR107986: [myosin-light-chain]-phosphate phosphohydrolase

Reaction: 2 H(+) (MNXM1) + Myosin light chain (MNXM96087) + phosphate (MNXM9) = Myosin light chain phosphate (MNXM92465) + H2O (WATER)
Mass and charge balanced.
Compounds:
- H(+) (MNXM1; mnx:PROTON), H, charge 1, SMILES [H+]
- Myosin light chain (MNXM96087; keggC:C01003), C4H6N2O3*2, charge 0, SMILES [*]NC(=O)[C@H](CO)NC([*])=O
- phosphate (MNXM9; chebi:43474), HO4P, charge -2, SMILES [H]OP(=O)([O-])[O-]
- Myosin light chain phosphate (MNXM92465; keggC:C03875), C4H7N2O6P*2, charge 0, SMILES [*]NC(=O)[C@H](COP(=O)(O)O)NC([*])=O
- H2O (WATER; mnx:WATER), H2O, charge 0, SMILES [H]O[H]
EC numbers: 3.1.3.53 ([myosin-light-chain] phosphatase)

The same reaction in each source database:
- KEGG R03151 ([myosin-light-chain]-phosphate phosphohydrolase): Myosin light chain phosphate + H2O <=> Myosin light chain + Orthophosphate
- MetaCyc MYOSIN-LIGHT-CHAIN-PHOSPHATASE-RXN: a [myosin light-chain]-O-phospho-L-serine + H2O => phosphate + a [myosin light-chain] L-serine
- ModelSEED rxn06326 ([Myosin-light-chain]-phosphate phosphohydrolase; R03151; [myosin-light-chain] phosphatase; [myosin-light-chain]-phosphate phosphohydrolase; myosin light chain kinase phosphatase; myosin phosphatase; myosin-light-chain-phosphatase; protein phosphatase 2A): H2O + Myosin light chain phosphate = Phosphate + Myosin light chain
